Pathway figure: C-signal appears to be a proteolytic fragment of CsgA and/or lipids produced by CsgA phospholipase activity
Paper: Highly Signal-responsive Gene Regulatory Network Governing Myxococcus Development. Lee Kroos. Trends Genet. ;33(1):3-15. PMC5182100, F6

Caption: C-signal appears to be a proteolytic fragment of CsgA and/or lipids produced by CsgA phospholipase activity. Involvement of CsgA in production of C-signal was inferred from isolation of csgA mutants whose development could be rescued by addition of wild-type cells [, ]. Purification of a factor from wild type capable of rescuing a csgA mutant identified a 17 kDa fragment of CsgA called C-factor or p17 [, ]. p17 was shown to be associated with the outer membrane [], where it is produced from full-length CsgA (p25) by a protease called PopC [] (, top pathway). Secretion of PopC is controlled by its inhibitor, PopD, which is degraded upon starvation in a RelA-dependent process that involves the protease FtsHD []. According to this model, p17 is C-signal. An alternate model is that cardiolipin phospholipase activity of intact CsgA releases diacylglycerols from the inner membrane that are C-signal [] (, bottom pathway). This model is supported by analysis of a csgA suppressor mutation that causes overexpression of socA [], which codes for a cardiolipin phospholipase [], by mutational analysis ofcsgA [], and by developmental rescue of a csgA socA mutant by a lipid fraction enriched in diacylglycerols from Myxococcus []. The two models for the identity of C-signal are not mutually exclusive.
